Organism: Equus caballus
Source: miRTarBase
Content: experimentally tested microRNA to target interactions; genes are those of the organism named

Repressed targets with strong evidence (1):
- SETD5 (SET domain containing 5): Luciferase reporter assay, qRT-PCR; PMID 24562769

microRNA: mmu-miR-126a-5p
